serine-type anaerobic sulfatase-maturating enzyme
EC 1.1.98.7
Class: Oxidoreductases > Acting on the CH-OH group of donors > With other, known, physiological acceptors
Systematic name: [sulfatase]-L-serine:S-adenosyl-L-methionine oxidoreductase (3-oxo-L-alanine-forming)
Also called: atsB (gene name)

Reaction
- S-adenosyl-L-methionine + a [sulfatase]-L-serine = a [sulfatase]-3-oxo-L-alanine + 5'-deoxyadenosine + L-methionine

Reactions in KEGG
- [Sulfatase]-L-serine + S-Adenosyl-L-methionine <=> [Sulfatase]-3-oxo-L-alanine + 5'-Deoxyadenosine + L-Methionine (R12569)

Substrates
- S-adenosyl-L-methionine; [sulfatase]-L-serine

Products
- [sulfatase]-3-oxo-L-alanine; 5'-deoxyadenosine; L-methionine

Comment
- A bacterial radical S-adenosyl-L-methionine (AdoMet) enzyme that contains three [4Fe-4S] clusters. The enzyme, found in some bacteria, activates a type I sulfatase enzyme (EC 3.1.6.1) by converting a conserved L-serine residue in the active site to a unique 3-oxo-L-alanine residue that is essential for the sulfatase activity. While the enzyme from Klebsiella pneumoniae is specific for L-serine, the enzyme from Clostridium perfringens can also act on L-cysteine, see EC 1.8.98.7, cysteine-type anaerobic sulfatase-maturating enzyme.

Orthologs
- serine-type anaerobic sulfatase-maturating enzyme (atsB, chuR, K24118): E. coli aslB

History
- EC 1.1.98.7 created 2020

References
- Szameit C et al. The iron sulfur protein AtsB is required for posttranslational formation of formylglycine in the Klebsiella sulfatase. J Biol Chem 274:15375-81 (1999) PMID:10336424
- Fang Q et al. Post-translational formylglycine modification of bacterial sulfatases by the radical S-adenosylmethionine protein AtsB. J Biol Chem 279:14570-8 (2004) PMID:14749327
- Grove TL et al. In vitro characterization of AtsB, a radical SAM formylglycine-generating enzyme  that contains three [4Fe-4S] clusters. Biochemistry 47:7523-38 (2008) PMID:18558715
